Organism: Homo sapiens

Regulation collected from pathway and interaction resources:
1. MAGI2 (Membrane-associated guanylate kinase, WW and PDZ domain-containing protein 2) activates [this complex] [SIGNOR; PMID 22626542]
2. POMT1+POMT2 complex activates [this complex] [SIGNOR; PMID 14699049]

Target: CAV3+DAG1+DMD+DTNA+DTNB+LAMA2+NOS1+SGCA+SGCB+SGCD+SGCG+SNTA1+SNTB1+SNTB2+SNTG1+SNTG2
Identifier: complex of O60941_P11532_P24043_P29475_P56539_Q13326_Q13424_Q13425_Q13884_Q14118_Q16585_Q16586_Q92629_Q9NSN8_Q9NY99_Q9Y4J8